MNXR197453: reaction in the MetaNetX namespace

Reaction: 2-hydroxy-6-oxo-nona-2,4-dienoate (MNXM1368673) + H(+) (MNXM1) = 3-propylcatechol (MNXM36792) + O2 (MNXM735438)
Mass and charge balanced.
EC numbers: 1.13.11

The same reaction in each source database:
- MetaCyc RXN-13154: 3-propylcatechol + dioxygen => 2-hydroxy-6-oxo-nona-2,4-dienoate + H+
